Pathway: peptidoglycan biosynthesis
Organism: Burkholderia mallei (strain SAVP1)

Class: Cell wall biogenesis

Member: D-alanine--D-alanine ligase, gene ddl (BMASAVP1_A0470), UniProt A1V0R6, EC 6.3.2.4
  2 D-alanine + ATP = D-alanyl-D-alanine + ADP + phosphate + H(+) [RHEA:11224]
  Cofactors: Mg(2+), Mn(2+)
  Location: Cytoplasm
  Function: Cell wall formation.
  Evidence for the pathway: by sequence model
Member: Phospho-N-acetylmuramoyl-pentapeptide-transferase, gene mraY (BMASAVP1_A0475), UniProt A1V0S1, EC 2.7.8.13
  UDP-N-acetyl-alpha-D-muramoyl-L-alanyl-gamma-D-glutamyl-meso-2,6-diaminopimeloyl-D-alanyl-D-alanine + di-trans,octa-cis-undecaprenyl phosphate = di-trans,octa-cis-undecaprenyl diphospho-N-acetyl-alpha-D-muramoyl-L-alanyl-D-glutamyl-meso-2,6-diaminopimeloyl-D-alanyl-D-alanine + UMP [RHEA:28386]
  Cofactors: Mg(2+)
  Location: Cell inner membrane; Multi-pass membrane protein
  Evidence for the pathway: by sequence model
Member: UDP-N-acetylenolpyruvoylglucosamine reductase, gene murB (BMASAVP1_A0674), UniProt A1V1B7, EC 1.3.1.98
  UDP-N-acetyl-alpha-D-muramate + NADP(+) = UDP-N-acetyl-3-O-(1-carboxyvinyl)-alpha-D-glucosamine + NADPH + H(+) [RHEA:12248]
  Cofactors: FAD
  Location: Cytoplasm
  Evidence for the pathway: by sequence model
Member: UDP-N-acetylmuramate--L-alanine ligase, gene murC (BMASAVP1_A0471), UniProt A1V0R7, EC 6.3.2.8
  UDP-N-acetyl-alpha-D-muramate + L-alanine + ATP = UDP-N-acetyl-alpha-D-muramoyl-L-alanine + ADP + phosphate + H(+) [RHEA:23372]
  Location: Cytoplasm
  Evidence for the pathway: by sequence model
Member: UDP-N-acetylmuramoylalanine--D-glutamate ligase, gene murD (BMASAVP1_A0474), UniProt A1V0S0, EC 6.3.2.9
  UDP-N-acetyl-alpha-D-muramoyl-L-alanine + D-glutamate + ATP = UDP-N-acetyl-alpha-D-muramoyl-L-alanyl-D-glutamate + ADP + phosphate + H(+) [RHEA:16429]
  Location: Cytoplasm
  Function: Cell wall formation. Catalyzes the addition of glutamate to the nucleotide precursor UDP-N-acetylmuramoyl-L-alanine (UMA).
  Evidence for the pathway: by sequence model
Member: UDP-N-acetylglucosamine--N-acetylmuramyl-(pentapeptide) pyrophosphoryl-undecaprenol N-acetylglucosamine transferase, gene murG (BMASAVP1_A0472), UniProt A1V0R8, EC 2.4.1.227
  di-trans,octa-cis-undecaprenyl diphospho-N-acetyl-alpha-D-muramoyl-L-alanyl-D-glutamyl-meso-2,6-diaminopimeloyl-D-alanyl-D-alanine + UDP-N-acetyl-alpha-D-glucosamine = di-trans,octa-cis-undecaprenyl diphospho-[N-acetyl-alpha-D-glucosaminyl-(1->4)]-N-acetyl-alpha-D-muramoyl-L-alanyl-D-glutamyl-meso-2,6-diaminopimeloyl-D-alanyl-D-alanine + UDP + H(+) [RHEA:31227]
  Location: Cell inner membrane; Peripheral membrane protein; Cytoplasmic side
  Evidence for the pathway: by sequence model
